Phosphatidylethanolamine biosynthesis in Afipia carboxidovorans (strain ATCC 49405 / DSM 1227 / KCTC 32145 / OM5) (Oligotropha carboxidovorans)

Class: Phospholipid metabolism

Sub-pathway: phosphatidylethanolamine from CDP-diacylglycerol
Step 2 of 2: Phosphatidylserine decarboxylase proenzyme, gene psd (OCAR_6512), UniProt B6JHT1, EC 4.1.1.65
  a 1,2-diacyl-sn-glycero-3-phospho-L-serine + H(+) = a 1,2-diacyl-sn-glycero-3-phosphoethanolamine + CO2 [RHEA:20828]
  Cofactors: pyruvate
  Location: Cell membrane; Peripheral membrane protein
  Evidence for the pathway: by sequence model
